Relations of Homo sapiens AGPAT5 in Recon X, through Pathway Commons
The pairs below are inferred automatically from reactions and complexes. Any citations are for those, not for the pair itself.

AGPAT5 catalyses a step that follows the step catalysed by SLC27A4 [PMID 9, 2009, 10518211, 12856180, 20086080].
AGPAT5 catalyses a step that precedes the step catalysed by AACS [PMID 7061490, 9212163, 9461603, 10843999, 12623130, 15367102 and 11 more]; ACAT2 [PMID 15733928]; ACLY [PMID 1371749, 2295639, 9212163, 9461603, 15367102, 16495223 and 15 more]; ACOT12 [PMID 238571, 2901103, 10843999, 14086739]; ACOT6 [PMID 9153233, 10092594, 10578051, 10817395, 10944470, 11013297 and 4 more]; ACP2 [PMID 3741411, 6884990, 10884298, 12239217, 12543708, 15026425]; ACP3 [PMID 3741411, 6884990, 10884298, 12239217, 12543708, 15026425]; ACP5 [PMID 3741411, 6884990, 10884298, 12239217, 12543708, 15026425]; ACP6 [PMID 3741411, 6884990, 10884298, 12239217, 12543708, 15026425]; ACSBG2 [PMID 9212163, 9461603, 10954726, 12975357, 15367102, 16371355 and 11 more]; ACSL1 [PMID 1531127, 9212163, 9461603, 10548543, 15292367, 15367102 and 11 more]; ACSL3 [PMID 1531127, 9212163, 9461603, 10548543, 11889465, 12525535 and 15 more]; ACSL4 [PMID 9212163, 9461603, 11889465, 12525535, 15292367, 15367102 and 11 more]; ACSL5 [PMID 1531127, 9212163, 9461603, 10548543, 15367102, 16495223 and 10 more]; ACSS2 [PMID 9212163, 9461603, 10843999, 12623130, 15367102, 16495223 and 8 more]; ALDH1A3 [PMID 6884990, 12810727]; ALDH3A1 [PMID 6884990, 12810727]; ALDH3B1 [PMID 6884990, 12810727]; ALDH3B2 [PMID 6884990, 12810727]; ALPG [PMID 3741411, 6884990, 10884298, 12239217, 12543708, 15026425]; ALPI [PMID 3741411, 6884990, 10884298, 12239217, 12543708, 15026425]; ALPL [PMID 3741411, 6884990, 10884298, 12239217, 12543708, 15026425]; ALPP [PMID 3741411, 6884990, 10884298, 12239217, 12543708, 15026425]; BAAT [PMID 9153233, 10092594, 10578051, 10817395, 10884298, 10944470 and 6 more]; CDS1 [PMID 3718705, 9115637, 9212163, 9407135, 9461603, 15367102 and 8 more].
AGPAT5 catalyses a step that precedes the step catalysed by CHAT [PMID 10861222]; CPT1A [PMID 44, 3955080, 7551818, 7977144, 8214594, 8491807 and 29 more]; CPT1B [PMID 44, 3955080, 7551818, 7977144, 8214594, 8491807 and 29 more]; CPT1C [PMID 44, 3955080, 7551818, 7977144, 8214594, 8491807 and 28 more]; CPT2 [PMID 44, 1528846, 3955080, 7551818, 7977144, 8214594 and 29 more]; DGKA; DGKB; DGKD; DGKG; DGKH; DGKI; DGKQ; DGKZ; ENPP1 [PMID 3741411, 6884990, 10884298, 12239217, 12543708, 15026425]; FASN [PMID 11756679, 15507492]; GLYCTK [PMID 4561013, 12815048]; GPD2 [PMID 1924964, 2009071, 2884217, 7341659, 10843999]; IDH1 [PMID 1735445, 1988962, 2355017, 6361812, 7892212]; IDH2 [PMID 1735445, 1988962, 2355017, 6361812, 7892212]; LEFTY1 [PMID 438652, 6173037, 10749848, 10884298, 15026425]; NUDT12 [PMID 3741411, 6884990, 10884298, 12239217, 12543708, 15026425]; PLD2 [PMID 3135804, 11182251]; PLPP1; PLPP2; PLPP3.
AGPAT5 catalyses a step that precedes the step catalysed by PYCR1 [PMID 438652, 6173037, 10749848, 10884298, 15026425]; PYCR2 [PMID 438652, 6173037, 10749848, 10884298, 15026425]; PYCR3 [PMID 438652, 6173037, 10749848, 10884298, 15026425]; SLC25A16 [PMID 9212163, 9461603, 11158296, 14598172, 15367102, 16495223 and 10 more]; SLC27A2 [PMID 9212163, 9461603, 10198260, 10479480, 10749848, 11591435 and 17 more]; SLC27A3 [PMID 16357361, 16868315, 17495600, 17901542]; SLC27A4 [PMID 9, 2009, 10518211, 12856180, 15653672, 16357361 and 4 more]; SLC27A5 [PMID 9212163, 9461603, 10479480, 10749848, 11980911, 15367102 and 13 more]; SLC27A6 [PMID 16357361, 16868315, 17495600, 17901542].
AGPAT5 controls consumption of 1-octadec-9-enoylglycero-3-phosphate.
AGPAT5 controls production of coenzyme A(4-) [PMID 9212163, 9461603, 15367102, 16495223, 16620771, 16704971 and 6 more]; phosphatidate(2-) [PMID 9212163, 9461603, 15367102, 16495223, 16620771, 16704971 and 6 more].